Rho GTPase activating proteins
Organism: Homo sapiens
Source: HGNC, mainclass

Members (35):
- ARHGAP1, ARHGAP11A, ARHGAP11B, ARHGAP12, ARHGAP15, ARHGAP18, ARHGAP19, ARHGAP20, ARHGAP21, ARHGAP22, ARHGAP23, ARHGAP24, ARHGAP25, ARHGAP27, ARHGAP28, ARHGAP30, ARHGAP31, ARHGAP32, ARHGAP33, ARHGAP35, ARHGAP36, ARHGAP39, ARHGAP40, ARHGAP5, ARHGAP6, ARHGAP8, ARHGAP9, CHN1, CHN2, DLC1, FAM13A, FAM13B, STARD13, STARD8, TAGAP